EC 3.1.8.1: aryldialkylphosphatase (BRENDA) (part 23 of 28)
Reaction: An aryl dialkyl phosphate + H2O = dialkyl phosphate + an aryl alcohol

Stability:
- addition of di-oleoyl phosphatidylcholine to serum stabilizes PON1 activity and protects PON1 from nitrilotriacetic acid-induced inactivation; Mus musculus [Efrat 2009]
- association of paraoxonase 1 with high-density lipoprotein stabilizes the enzyme; Homo sapiens [Rock 2008]
- efficient enzyme-catalyzed hydrolysis of OPC requires essential stabilization of the enzyme in the acidic pH region; Brevundimonas diminuta [Votchitseva 2006b]
- human paraoxonase 1 alone is unstable. But it is stabilized by the presence of its most common partner protein, the human phosphate binding protein; Homo sapiens [Trovaslet-Leroy 2011]
- human phosphate-binding protein stabilizes the enzyme and its conformations; Homo sapiens [Rochu 2007a]
- loss of activity after dialysis; Rattus norvegicus [Gil 1994]
- nanocapsulation of enzyme into enzyme-polyelectrolyte complexes leads to its expected stabilisation and significant improvement of Km and Ksi with methylphosphonic acid; Homo sapiens [Lyagin 2016]
- stable for up to 40 h in 0.2% SDS at 25°C; Saccharolobus solfataricus [Merone 2010]
- the HDL composition has an influence on the enzyme stability, overview; Homo sapiens [James 2004]
- the hydrophobic poly(propylene oxide) blocks of Pluronic interact with hydrophobic amino acids of the enzyme, resulting in an increased activity and pot life for dilute concentrations, methanol inhibition, enhanced stability against high temperature, and extended shelf life; Brevundimonas diminuta [Kim 2014]
- with the liquid enzyme, the remaining activity decreases down to 40% at the highest dose of beta-radiation (100 kGy); Saccharolobus solfataricus [Remy 2016]

Storage:
- -20°C or 4°C, plasma enzyme stable, liver enzyme less stable; Rattus norvegicus [Gil 1993a]
- -20°C, enzyme activity in the purified fractions is stable for 5 months; Ovis aries [Mackness 1988]
- 4°C, 1 month; Geobacillus stearothermophilus [Hawwa 2009]
- 4°C, 2 mM CaCl2; Homo sapiens [Gencer 2009]
- 4°C, 2 weeks; synthetic construct, Homo sapiens [Ashani 2010, Otto 2010]
- 4°C, 20% glycerol; Homo sapiens [Samra 2010]
- 4°C, 50 mM Tris buffer, 50 mM NaCl, 1 mM CaCl2, 0.1% tergitol, pH 8.0, 1 month; Homo sapiens, synthetic construct [Renault 2010]
- 4°C, 6 months, less than 15% loss of activity; Homo sapiens [Draganov 2005]
- 4°C, purified enzyme is quite stable, showing no decrease in specific activity after storage for 1 month; Rattus norvegicus [Rodrigo 2003]
- 4°C, purified PON1 in DEAE buffer, at least two weeks, remains stable; Homo sapiens [Kanamori-Kataoka 2009]
- 4°C, purified recombinant enzyme in 20 mM Tris pH 7.7, 1 mM CaCl2, at least one month, remains stable; Homo sapiens [Stevens 2008]
- 4°C, purified recombinant PON1 preparations typically lose about 20% of the arylesterase activity within the first month after purification, compared with less than 10% loss for the enzyme purified from serum. There is no further significant loss of the PON1 activity afterward, suggesting the existence of two pools in the purified PON1, a labile one and a stable one; Homo sapiens [Draganov 2005]
- 4°C, the enzyme activity is significantly lower after 48 h as well as after 1, 2 and 4 weeks storage when compared to enzyme activities assayed in fresh serum; Homo sapiens [Bizon 2018]
- 4°C, the purified rPON1A maintains stability for several months when stored in the presence of 0.1% Tergitol NP-10 and 1 mM CaCl2; Homo sapiens [Brushia 2001]
- human phosphate-binding protein increases the storage stability of PON1; Homo sapiens [Rochu 2007a]

Oxidation stability:
- original color intensity after 23 days of storage in water or 20 mM sodium HEPES buffer (pH 8.0); Saccharolobus solfataricus [Ng 2010]
- storage under dry conditions is less favorable for the stability of the enzyme, as the amount of 4-nitrophenolate produced from 1 mM paraoxon is reduced to 60 to 75% of the initial amount after 23 days; Saccharolobus solfataricus [Ng 2010]
- when the enzyme is immobilized on nanoalumina membranes 25% of the activity is retained upon immobilization. When tested with 1 mM paraoxon, the membranes produced at least 90% of their; Saccharolobus solfataricus [Ng 2010]

Organic solvents:
- the enzyme activity is not affected by acetone, acetonitrile, butanone, butyl acetate, chloroform, dichloromethane, diethyl ether, ethanol, ethyl acetate, isopropanol, methanol, and methoxypropanol; Saccharolobus solfataricus [Remy 2016]
- guanidine-HCl (the conformational stability of SsoPox against the denaturing action of guanidine-HCl has been investigated at 25°C, pH 8.0, 20 mM TrisHCl buffer, by performing CD and fluorescence measurements. The transition curves obtained by recording the molar ellipticity at 222 nm (detecting the secondary structure stability) present two inflection points, at 2.6 M guanidine-HCl and about 4.8 M guanidine-HCl, respectively, with a plateau at about 3 M guanidine-HCl. SsoPox is markedly more resistant to the denaturing action of guanidine-HCl with respect to the mesophilic counterpart. Overall guanidine-HCl-induced denaturation of SsoPox is not a reversible process in all the investigated experimental conditions: upon suitable dilution of fully denatured samples, there is not a complete recovery of the far-UV CD spectrum or fluorescence emission spectrum of the native enzyme); Saccharolobus solfataricus [Del Vecchio 2009]
- Triton X-100 (after incubation for 60 min with Triton X-100 the enzyme activity is remarkably decreased with increasing temperature and concentration); Saccharolobus solfataricus [Park 2008]
- urea (the purified enzyme shows high stability against urea); Saccharolobus solfataricus [Park 2008]

Crystal structure:
- crystal structure analysis of SsoPox in the apo form and in complex with a quorum-sensing lactone mimic at 2.6 and 2.0A resolution, respectively, overview; Saccharolobus solfataricus [Elias 2008]
- hanging drop vapour diffusion method; Saccharolobus solfataricus [Hiblot 2012b]
- hanging drop vapour diffusion method, in 10% PEG6000, 0.1 M HEPES, pH 7.0, 1% diethyl 4-methylbenzylphosphonate, and 5 mM sodium azide; Brevundimonas diminuta [Reeves 2008]
- in complex with diisopropyl methyl phosphonate and with triethyl phosphate; Brevundimonas diminuta [Benning 2000]
- in the presence of Co2+, by vapor diffusion method in hanging drop, to 2.36 A resolution. The active site contains three substrate binding pockets: the small (F28, Y30, T70, C74, V268, and W271), large (R230, I233, M236, V237, and W289) and leaving group (Y100 and E103) pockets. Metal binding site contains a tyrosine residue at position 97 in close proximity to the beta-metal; Geobacillus stearothermophilus [Hawwa 2009]
- phosphate ion is bound to the catalytic calcium in the structure of crystallized recombinant G2E6; synthetic construct [Renault 2010]
- protein at pH 6.5 and in complex with 2-hydroxyquinoline. The models suggest that promiscuity is driven by coincidental overlaps between the reactive intermediate for the native lactonase reaction and the ground and/or intermediate states of the promiscuous reactions. This overlap is also enabled by different active-site conformations: the lactonase activity utilizes one active-site conformation whereas the promiscuous phosphotriesterase activity utilizes another; synthetic construct [Ben-David 2012]
- purified recombinant enzyme complexed with Co2+, hanging drop vapour diffusion method, 0.005 ml of protein solution containing 6.4 mg/ml protein in 50 mM Hepes, pH 7.0, 150 mM NaCl, and 1 mM CoCl2, are mixed with 0.005 ml of reservoir solution that consists of 20% w/v PEG 3350 and 0.2 M sodium nitrate, X-ray diffraction structure determination and analysis at 1.9 A resolution; Agrobacterium tumefaciens [Jackson 2006]
- purified recombinant enzyme mutant G137D, hanging drop vapor diffusion method, the reservoir solution contains 100 mM sodium-acetate, pH 4.6, and 20% PEG 2000 monomethyl ester, 17°C, X-ray diffraction structure determination and analysis at 2.01 A resolution, molecular replacement using the previously determined structure of LcalphaE7, PDB ID 4FNG, as template, model building; Lucilia cuprina [Mabbitt 2016]
- purified recombinant enzyme mutants A80V/F132V/K185R/H254Q/H257Y/I274N/S308L and I106C/F132V/H254Q/H257Y/A270V/L272M/I274N/S308L, vapor diffusion method, mixing of 0.001 ml of 10 mg/ml protein in 50 mM HEPES, pH 8.5, and 1.0 mM CoCl2, with 0.001 ml of precipitant solution containing 100 mM sodium cacodylate, pH 5.5-7.0, 0.2 M magnesium acetate, and 15-30% PEG 8000, and equilbration against 0.5 ml of the precipitant solution, 7-21 days, 18°C, X-ray diffraction structure determination and analysis, molecular replacement using the coordinates of wild-type PTE, PDB ID 1DPM, as the search model; Brevundimonas diminuta [Bigley 2015]
- purified recombinant enzyme, hanging-drop vapour-diffusion technique, 5.8 mg/ml protein in 20 mM HEPES, pH 8.5, 0.2 mM CoCl2 and 0.2 M NaCl, 0.001-0.002 ml of protein and reservoir solutions are mixed and equilibrated against 0.8 ml reservoir solution containing 15-18% w/v PEG 8000 and 50 mM Tris-HCl buffer pH 8.0, 1 week at 4°C, X-ray diffraction structure determination and analysis at 2.54 A resolution; Saccharolobus solfataricus [Elias 2007]
- purified recombinant mutant enzyme H254R bound to inhibitor diethyl 4-methylbenzylphosphonate, 5.8 mg/ml protein in 20 mM HEPES, pH 7.5, hanging drop vapour diffusion method, room temperature, the precipitation solution contains 9% PEG 6000, 100 mM CHES, pH 9.0, 1% diethyl 4-methylbenzylphosphonate, and 5 mM sodium azide, no Co2+ is added, X-ray diffraction structure determination and analysis at 1.9 A resolution; Brevundimonas diminuta [Grimsley 2005]
- purified recombinant N-terminally His6-tagged enzyme with bound Zn2+, X-ray diffraction structure determination and analysis at 2.3 A resolution, the first residue of the N-terminal (Met1) and the last residue of the C-terminal (Gln326) are missing due to the lack of density. Molecular replacement, the structure of phosphotriesterase from Sulfolobus solfataricus (SsoPox), PDB ID 2VC5, is used as the search model; Mycobacterium tuberculosis [Zhang 2019]
- purified recombinant wild-type and selenomethionine-labeled PON1 genetic variant G2E6 by use of different mother liquors, microbatch method, X-ray diffracion structure determination and analysis at 2.2-2.6 A resolution; Homo sapiens [Harel 2004]
- purified recombinant wild-type enzyme and mutant asA6 in open conformation, asA6 in closed conformation, asB5, asC6, asD6, and asA1, hanging drop vapor diffusion method, mixing of 500 nl protein solution, containing protein in 50 mM HEPES, pH 8.0, 150 mM NaCl, and 0.2 mM CoCl2, and 500 nl reservoir solution, containing 20-30% w/v PEG 8000, and 50 mM Tris-HCl, pH 8.0, a few days, 4°C, X-ray diffraction structure determination and analysis at 1.4-2.95 A resolution; Saccharolobus solfataricus [Jacquet 2017]
- sitting drop vapor diffusion method at 20°C, X-ray structures of the enzyme bound to a fatty acid and to its substrate acyl-homoserine lactone; Vulcanisaeta moutnovskia [Hiblot 2015]
- sitting-drop vapour-diffusion method at 20°C, 2.34 A resolution; Sulfolobus islandicus [Gotthard 2011]
- to 2.1 A resolution, monoclinic space group C2, with unit-cell parameters a = 109.9, b = 63.8, c = 221.3 A, beta = 101.8°; Pseudomonas oleovorans [Gotthard 2013]

Cloning:
- a high level of recombinant hPON1 type A (rPON1A) was produced by Hi-5 insect cells. A fraction is secreted into the cell culture medium, but the majority remains associated with the host insect cells; Homo sapiens [Brushia 2001]
- application of directed evolution in achieving functional expression of PON1 and PON3 in Escherichia coli culture and a dramatic increase in their hydrolytic proficiency toward the fluorogenic organophosphate substrate 7-O-diethylphosphoryl-3-cyano-7-hydroxycoumarin. The powerful tool of directed evolution opens new prospects for improving their phosphotriesterase activity toward other hazardous organophosphates and toward catalytic activities related to the prevention of atherosclerosis; Homo sapiens [Aharoni 2004]
- bacterially expressed chimeric G2E6; synthetic construct [Renault 2010]
- directed evolution of phosphotriesterase from Pseudomonas diminuta for heterologous expression in Escherichia coli results in stabilization of the metal-free state; Brevundimonas diminuta [Roodveldt 2005]
- distribution of three PON1 polymorphisms in individuals of different age, overview; Homo sapiens [Saruhan 2007]
- DNA and amino acid sequence determination and analysis, overexpression in Escherichia coli strain HB101 and BL21(DE3); Saccharolobus solfataricus [Merone 2005]
- expressed from Trichoplusia ni larvae; Homo sapiens [Otto 2010]
- expressed in baculovirus system in Hi5 insect cells; Homo sapiens [Liu 2008]
- expressed in Drosophila melanogaster; Homo sapiens [Stoltz 2008]
- expressed in Escherichia coli; Homo sapiens [Stevens 2008, Trovaslet-Leroy 2011]
- expressed in Escherichia coli BL-21(DE3) cells; Homo sapiens [Tsai 2010]
- expressed in Escherichia coli BL21(DE3) cells; Saccharolobus solfataricus, Homo sapiens [Park 2008, Tripathy 2017, Remy 2016]
- expressed in Escherichia coli BL21(DE3)pLysS cells; Flavobacterium sp. [Schofield 2010]
- expressed in Escherichia coli DH5 alpha cells; Brevundimonas diminuta [Reeves 2008]
- expressed in Escherichia coli strain SG13009; Flavobacterium sp. [Lu 2010]
- expressed in Synechococcus PCC7942 strain R2-SPc; Flavobacterium sp. [Chungjatupornchai 2008]
- expressed in Trichoplusia ni larvae; Homo sapiens [Valiyaveettil 2010, Valiyaveettil 2011b]
- expression in Escherichia coli; Saccharolobus solfataricus, Sulfolobus islandicus, Pseudomonas oleovorans, Homo sapiens [Elias 2007, Merone 2010, Hiblot 2012a, Hiblot 2012b, Gotthard 2013, Bajaj 2014, Restaino 2017]
- expression of His-tagged wild-type and mutants; Escherichia coli K-12 [Cho 2006]
- expression of His6-tagged OPH in enzyme-deficient Escherichia coli strain SG13009; Brevundimonas diminuta [Efremenko 2006]
- expression of His6-tagged OPH in Escherichia coli strains DH5alpha and SG13009, the His6-tagged enzyme shows altered properties compared to the wild-type enzyme; Brevundimonas diminuta [Votchitseva 2006a]
- expression of mutant enzyme; Brevundimonas diminuta [Grimsley 2005]
- expression of N-terminally His6-tagged wild-type and 3-fluorotyrosine-containing OPH in Escherichia coli strain B-2935 devoid of the metabolic ways of tyrosine biosynthesis, the presence of 3-F-Tyr in the medium inhibits the cell growth; Brevundimonas diminuta [Votchitseva 2006b]
- expression of PON1 genetic variant G2E6 as thioredoxin-fusion protein, fusion via a His6-linker, in Escherichia coli; Homo sapiens [Harel 2004]
- expression of PON1 mutant enzymes in Escherichia coli; Homo sapiens [Yeung 2004]
- expression of wild-type and mutant enzymes in Escherichia coli strain BL21; Brevundimonas diminuta [Aubert 2004]
- expression of wild-type PON1 and PON1-human phosphate-binding protein hybrid in Escherichia coli; Homo sapiens [Rochu 2007a]
- from pLybAC11 vector overexpressed in Escherichia coli driven from the Escherichia coli rhamnose (rhaBAD) promoter. Plasmid bearing the GsP gene was transformed into Escherichia coli strain BW25113; Geobacillus stearothermophilus [Hawwa 2009]
- functional expression of mpd and pytH in Pseudomonas putida KT2440 under the control of a constitutive BioBrick promoter J23119; Stenotrophomonas sp. YC-1 [Zuo 2015]
- gene is synthesized with an N-terminal linker containing a Strep-tag and a TEV cleavage site in Escherichia coli; Sulfolobus islandicus [Gotthard 2011]
- gene mpd, subcloning in Escherichia coli strain DH5alpha, expression of functional His-tagged enzyme in Escherichia coli strain BL21(DE3) improved by elimination of the signal peptide; Plesiomonas sp. [Fu 2004]
- gene opd is encoded by the organophosphate degradation (opd) island, recombinant expression of His10-tagged wild-type enzyme in Brevundimonas diminuta enzyme-deficient strain DS010. Protein-protein interactions study using the bacterial two-hybrid system in Escherichia coli strain BTH101; Brevundimonas diminuta [Parthasarathy 2016]
- gene opd, expression of His-tagged wild-type and mutant enzymes; Escherichia coli [Cho 2006]
- gene opd, expression of the gene with and without secretory leader sequence using the tac and taclac promoters; Pseudomonas putida [Walker 2002]
- gene opd, plasmid encoding His-tagged organophosphorus hydrolase (OPH) cloned from Sphingobium fuliginis is modified to be transferred back to this bacterium. The replication function of Sphingobium amiense plasmid is inserted at downstream of OPH gene, and Shingobium fuliginis is transformed with this plasmid, pTV118N-His-OPH-ORF4, the transformant is designated KGU0379. The transformant produces larger amount of active His-tagged OPH than Escherichia coli. Recombinant expression of plasmid pTV118N-His-OPH-ORF4 also in Sphingomonas paucimobilis strain KGU0001 (originally IAM 12576), the transformant is designated KGU0400. Recombinant expression in Escherichia coli resulting in strain KGU0255; Sphingobium fuliginis [Nakayama 2016]
- gene opd, recombinant expression of wild-type and mutant enzymes, coexpression of CAW-tagged OPH and N-terminally His6-tagged TonB; Sphingobium fuliginis [Gudla 2019]
- gene opd, recombinant expression of wild-type and mutant MBP-tagged enzymes in Escherichia coli strain BL21(DE3); Brevundimonas diminuta [Goldsmith 2016]
- gene opdA, expression in Escherichia coli strain DH5alpha, growth in media supplemented with different divalent metal ions, overview; Agrobacterium tumefaciens [Jackson 2006]
- gene opdD, DNA and amino acid sequence determination and analysis, genetic structure, sequence comparisons and phylogenetic analysis, recombinant expression in Escherichia coli strain BL21(DE3); Latilactobacillus sakei [Haque 2018]
- gene PON1 genotyping, analysis of the relationship between genotype, prenatal exposure to organophosphate insecticides, and autism spectrum disorders and related behaviors, overview; Homo sapiens [Millenson 2017]
- gene PON1, DNA and amino acid sequence determination and analysis, gene structure, expression in CHO cells and in human hepatocyte Huh-7 cells; Homo sapiens [James 2004]
- gene PON1, expression of two naturally occurring allelic variant isozymes L55R192 PON1 and L55Q192 PON1 in Escherichia coli strain DH5alpha and in CHO cells; Homo sapiens [Soukharev 2004]

References:
[Mackness 1988] Mackness, M.I.; Walker, C.H. Multiple forms of sheep serum A-esterase activity associated with the high-density lipoprotein (1988), Biochem. J., 250, 539-545.
[Gil 1993a] Gil, F.; Pla, A.; Gonzalvo, M.C.; Hernandez, A.F.; Villanueva, E. Rat liver paraoxonase: subcellular distribution and characterization (1993), Chem. Biol. Interact., 87, 149-154.
[Gil 1994] Gil, F.; Gonzalvo, M.C.; Hernandez, A.F.; Villanueva, E.; Antonio, P. Differences in the kinetic properties, effect of calcium and sensitivity to inhibitors of paraoxon hydrolase activity in rat plasma and microsomal fraction from rat liver (1994), Biochem. Pharmacol., 48, 1559-1568.
[Benning 2000] Benning, M.M.; Hong, S.B.; Raushel, F.M.; Holden, H.M. The binding of substrate analogs to phosphotriesterase (2000), J. Biol. Chem., 275, 30556-30560.
[Rodrigo 2003] Rodrigo, L.; Gil, F.; Hernandez, A.F.; Lopez, O.; Pla, A. Identification of paraoxonase 3 in rat liver microsomes: purification and biochemical properties (2003), Biochem. J., 376, 261-268.
[Brushia 2001] Brushia, R.J.; Forte, T.M.; Oda, M.N.; La Du, B.N.; Bielicki, J.K. Baculovirus-mediated expression and purification of human serum paraoxonase 1A (2001), J. Lipid Res., 42, 951-958.
[Soukharev 2004] Soukharev, S.; Hammond, D.J. A fluorogenic substrate for detection of organophosphatase activity (2004), Anal. Biochem., 327, 140-148.
[Grimsley 2005] Grimsley, J.K.; Calamini, B.; Wild, J.R.; Mesecar, A.D. Structural and mutational studies of organophosphorus hydrolase reveal a cryptic and functional allosteric-binding site (2005), Arch. Biochem. Biophys., 442, 169-179.
[Aubert 2004] Aubert, S.D.; Li, Y.; Raushel, F.M. Mechanism for the hydrolysis of organophosphates by the bacterial phosphotriesterase (2004), Biochemistry, 43, 5707-5715.
[Yeung 2004] Yeung, D.T.; Josse, D.; Nicholson, J.D.; Khanal, A.; McAndrew, C.W.; Bahnson, B.J.; Lenz, D.E.; Cerasoli, D.M. Structure/function analyses of human serum paraoxonase (HuPON1) mutants designed from a DFPase-like homology model (2004), Biochim. Biophys. Acta, 1702, 67-77.
[James 2004] James, R.W.; Deakin, S.P. The importance of high-density lipoproteins for paraoxonase-1 secretion, stability, and activity (2004), Free Radic. Biol. Med., 37, 1986-1994.
[Draganov 2005] Draganov, D.I.; Teiber, J.F.; Speelman, A.; Osawa, Y.; Sunahara, R.; La Du, B.N. Human paraoxonases (PON1, PON2, and PON3) are lactonases with overlapping and distinct substrate specificities (2005), J. Lipid Res., 46, 1239-1247.
[Harel 2004] Harel, M.; Aharoni, A.; Gaidukov, L.; Brumshtein, B.; Khersonsky, O.; Meged, R.; Dvir, H.; Ravelli, R.B.G.; McCarthy, A.; Toker, L.; Silman, I.; Sussman, J.L.; Tawfik, D.S. Structure and evolution of the serum paraoxonase family of detoxifying and anti-atherosclerotic enzymes (2004), Nat. Struct. Mol. Biol., 11, 412-419.
[Aharoni 2004] Aharoni, A.; Gaidukov, L.; Yagur, S.; Toker, L.; Silman, I.; Tawfik, D.S. Directed evolution of mammalian paraoxonases PON1 and PON3 for bacterial expression and catalytic specialization (2004), Proc. Natl. Acad. Sci. USA, 101, 482-487.
[Roodveldt 2005] Roodveldt, C.; Tawfik, D.S. Directed evolution of phosphotriesterase from Pseudomonas diminuta for heterologous expression in Escherichia coli results in stabilization of the metal-free state (2005), Protein Eng. Des. Sel., 18, 51-58.
[Cho 2006] Cho, C.M.H.; Mulchandani, A.; Chen, W. Functional analysis of organophosphorus hydrolase variants with high degradation activity towards organophosphate pesticides (2006), Protein Eng. Des. Sel., 19, 99-105.
[Fu 2004] Fu, G.; Cui, Z.; Huang, T.; Li, S. Expression, purification, and characterization of a novel methyl parathion hydrolase (2004), Protein Expr. Purif., 36, 170-176.
[Elias 2007] Elias, M.; Dupuy, J.; Merone, L.; Lecomte, C.; Rossi, M.; Masson, P.; Manco, G.; Chabriere, E. Crystallization and preliminary X-ray diffraction analysis of the hyperthermophilic Sulfolobus solfataricus phosphotriesterase (2007), Acta Crystallogr. Sect. F, 63, 553-555.
[Saruhan 2007] Saruhan, E.; Olgun, A.; Oztuerk, K.; Akman, S.; Erbil, M.K. Age-related paraoxonase activity changes in Turkish population (2007), Ann. N. Y. Acad. Sci., 1100, 218-222.
[Efremenko 2006] Efremenko, E.; Votchitseva, Y.; Plieva, F.; Galaev, I.; Mattiasson, B. Purification of His6-organophosphate hydrolase using monolithic supermacroporous polyacrylamide cryogels developed for immobilized metal affinity chromatography (2006), Appl. Microbiol. Biotechnol., 70, 558-563.
[Jackson 2006] Jackson, C.J.; Carr, P.D.; Kim, H.K.; Liu, J.W.; Herrald, P.; Mitic, N.; Schenk, G.; Smith, C.A.; Ollis, D.L. Anomalous scattering analysis of Agrobacterium radiobacter phosphotriesterase: the prominent role of iron in the heterobinuclear active site (2006), Biochem. J., 397, 501-508.
[Rochu 2007a] Rochu, D.; Chabriere, E.; Renault, F.; Elias, M.; Clery-Barraud, C.; Masson, P. Stabilization of the active form(s) of human paraoxonase by human phosphate-binding protein (2007), Biochem. Soc. Trans., 35, 1616-1620.
[Votchitseva 2006a] Votchitseva, Y.A.; Efremenko, E.N.; Aliev, T.K.; Varfolomeyev, S.D. Properties of hexahistidine-tagged organophosphate hydrolase (2006), Biochemistry (Moscow), 71, 167-172.
[Walker 2002] Walker, A.W.; Keasling, J.D. Metabolic engineering of Pseudomonas putida for the utilization of parathion as a carbon and energy source. (2002), Biotechnol. Bioeng., 78, 715-721.
[Merone 2005] Merone, L.; Mandrich, L.; Rossi, M.; Manco, G. A thermostable phosphotriesterase from the archaeon Sulfolobus solfataricus: cloning, overexpression and properties (2005), Extremophiles, 9, 297-305.
[Votchitseva 2006b] Votchitseva, Y.A.; Efremenko, E.N.; Varfolomeyev, S.D. Insertion of an unnatural amino acid into the protein structure: preparation and properties of 3-fluorotyrosine-containing organophosphate hydrolase (2006), Russ. Chem. Bull., 55, 369-374.
[Kanamori-Kataoka 2009] Kanamori-Kataoka, M.; Seto, Y. Paraoxonase activity against nerve gases measured by capillary electrophoresis and characterization of human serum paraoxonase (PON1) polymorphism in the coding region (Q192R) (2009), Anal. Biochem., 385, 94-100.
[Efrat 2009] Efrat, M.; Rosenblat, M.; Mahmood, S.; Vaya, J.; Aviram, M. Di-oleoyl phosphatidylcholine (PC-18:1) stimulates paraoxonase 1 (PON1) enzymatic and biological activities: in vitro and in vivo studies (2009), Atherosclerosis, 202, 461-469.
[Liu 2008] Liu, Y.; Mackness, B.; Mackness, M. Comparison of the ability of paraoxonases 1 and 3 to attenuate the in vitro oxidation of low-density lipoprotein and reduce macrophage oxidative stress (2008), Free Radic. Biol. Med., 45, 743-748.
[Rock 2008] Rock, W.; Rosenblat, M.; Miller-Lotan, R.; Levy, A.P.; Elias, M.; Aviram, M. Consumption of wonderful variety pomegranate juice and extract by diabetic patients increases paraoxonase 1 association with high-density lipoprotein and stimulates its catalytic activities (2008), J. Agric. Food Chem., 56, 8704-8713.
[Park 2008] Park, Y.J.; Yoon, S.J.; Lee, H.B. A novel thermostable arylesterase from the archaeon Sulfolobus solfataricus P1: purification, characterization, and expression (2008), J. Bacteriol., 190, 8086-8095.
[Stoltz 2008] Stoltz, D.A.; Ozer, E.A.; Taft, P.J.; Barry, M.; Liu, L.; Kiss, P.J.; Moninger, T.O.; Parsek, M.R.; Zabner, J. Drosophila are protected from Pseudomonas aeruginosa lethality by transgenic expression of paraoxonase-1 (2008), J. Clin. Invest., 118, 3123-3131.
[Chungjatupornchai 2008] Chungjatupornchai, W.; Fa-Aroonsawat, S. Biodegradation of organophosphate pesticide using recombinant Cyanobacteria with surface- and intracellular-expressed organophosphorus hydrolase (2008), J. Microbiol. Biotechnol., 18, 946-951.
[Elias 2008] Elias, M.; Dupuy, J.; Merone, L.; Mandrich, L.; Porzio, E.; Moniot, S.; Rochu, D.; Lecomte, C.; Rossi, M.; Masson, P.; Manco, G.; Chabriere, E. Structural basis for natural lactonase and promiscuous phosphotriesterase activities (2008), J. Mol. Biol., 379, 1017-1028.
[Stevens 2008] Stevens, R.C.; Suzuki, S.M.; Cole, T.B.; Park, S.S.; Richter, R.J.; Furlong, C.E. Engineered recombinant human paraoxonase 1 (rHuPON1) purified from Escherichia coli protects against organophosphate poisoning (2008), Proc. Natl. Acad. Sci. USA, 105, 12780-12784.
[Reeves 2008] Reeves, T.E.; Wales, M.E.; Grimsley, J.K.; Li, P.; Cerasoli, D.M.; Wild, J.R. Balancing the stability and the catalytic specificities of OP hydrolases with enhanced V-agent activities (2008), Protein Eng. Des. Sel., 21, 405-412.
[Samra 2010] Samra, Z.Q.; Shabir, S.; Rehmat, Z.; Zaman, M.; Nazir, A.; Dar, N.; Athar, M.A. Synthesis of cholesterol-conjugated magnetic nanoparticles for purification of human paraoxonase 1 (2010), Appl. Biochem. Biotechnol., 162, 671-686.
[Hawwa 2009] Hawwa, R.; Aikens, J.; Turner, R.J.; Santarsiero, B.D.; Mesecar, A.D. Structural basis for thermostability revealed through the identification and characterization of a highly thermostable phosphotriesterase-like lactonase from Geobacillus stearothermophilus (2009), Arch. Biochem. Biophys., 488, 109-120.
[Ashani 2010] Ashani, Y.; Gupta, R.D.; Goldsmith, M.; Silman, I.; Sussman, J.L.; Tawfik, D.S.; Leader, H. Stereo-specific synthesis of analogs of nerve agents and their utilization for selection and characterization of paraoxonase (PON1) catalytic scavengers (2010), Chem. Biol. Interact., 187, 362-369.
[Otto 2010] Otto, T.C.; Kasten, S.A.; Kovaleva, E.; Liu, Z.; Buchman, G.; Tolosa, M.; Davis, D.; Smith, J.R.; Balcerzak, R.; Lenz, D.E.; Cerasoli, D.M. Purification and characterization of functional human paraoxonase-1 expressed in Trichoplusia ni larvae (2010), Chem. Biol. Interact., 187, 388-392.
[Gencer 2009] Gencer, N.; Arslan, O. Purification human PON1Q192 and PON1R192 isoenzymes by hydrophobic interaction chromatography and investigation of the inhibition by metals (2009), J. Chromatogr. B, 877, 134-140.
[Renault 2010] Renault, F.; Carus, T.; Clery-Barraud, C.; Elias, M.; Chabriere, E.; Masson, P.; Rochu, D. Integrative analytical approach by capillary electrophoresis and kinetics under high pressure optimized for deciphering intrinsic and extrinsic cofactors that modulate activity and stability of human paraoxonase (PON1) (2010), J. Chromatogr. B, 878, 1346-1355.
[Valiyaveettil 2010] Valiyaveettil, M.; Alamneh, Y.; Biggemann, L.; Soojhawon, I.; Doctor, B.P.; Nambiar, M.P. Efficient hydrolysis of the chemical warfare nerve agent tabun by recombinant and purified human and rabbit serum paraoxonase 1 (2010), Biochem. Biophys. Res. Commun., 403, 97-102.
[Tsai 2010] Tsai, P.C.; Bigley, A.; Li, Y.; Ghanem, E.; Cadieux, C.L.; Kasten, S.A.; Reeves, T.E.; Cerasoli, D.M.; Raushel, F.M. Stereoselective hydrolysis of organophosphate nerve agents by the bacterial phosphotriesterase (2010), Biochemistry, 49, 7978-7987.
[Schofield 2010] Schofield, D.A.; Dinovo, A.A. Generation of a mutagenized organophosphorus hydrolase for the biodegradation of the organophosphate pesticides malathion and demeton-S (2010), J. Appl. Microbiol., 109, 548-557.
[Lu 2010] Lu, H.; Wheeldon, I.; Banta, S. Catalytic biomaterials: Engineering organophosphate hydrolase to form self-assembling enzymatic hydrogels (2010), Protein Eng. Des. Sel., 23, 559-566.
[Valiyaveettil 2011b] Valiyaveettil, M.; Alamneh, Y.; Biggemann, L.; Soojhawon, I.; Farag, H.A.; Agrawal, P.; Doctor, B.P.; Nambiar, M.P. In vitro efficacy of paraoxonase 1 from multiple sources against various organophosphates (2011), Toxicol. In Vitro, 25, 905-913.
[Trovaslet-Leroy 2011] Trovaslet-Leroy, M.; Musilova, L.; Renault, F.; Brazzolotto, X.; Misik, J.; Novotny, L.; Froment, M.T.; Gillon, E.; Loiodice, M.; Verdier, L.; Masson, P.; Rochu, D.; Jun, D.; Nachon, F. Organophosphate hydrolases as catalytic bioscavengers of organophosphorus nerve agents (2011), Toxicol. Lett., 206, 14-23.
[Del Vecchio 2009] Del Vecchio, P.; Elias, M.; Merone, L.; Graziano, G.; Dupuy, J.; Mandrich, L.; Carullo, P.; Fournier, B.; Rochu, D.; Rossi, M.; Masson, P.; Chabriere, E.; Manco, G. Structural determinants of the high thermal stability of SsoPox from the hyperthermophilic archaeon Sulfolobus solfataricus (2009), Extremophiles, 13, 461-470.
[Gotthard 2011] Gotthard, G.; Hiblot, J.; Elias, M.; Chabriere, E. Crystallization and preliminary X-ray diffraction analysis of the hyperthermophilic Sulfolobus islandicus lactonase (2011), Acta Crystallogr. Sect. F, 67, 354-357.
[Ng 2010] Ng, F.S.; Wright, D.M.; Seah, S.Y. Characterization of a phosphotriesterase-like lactonase from Sulfolobus solfataricus and its immobilization for disruption of quorum sensing (2010), Appl. Environ. Microbiol., 77, 1181-1186.
[Merone 2010] Merone, L.; Mandrich, L.; Porzio, E.; Rossi, M.; Müller, S.; Reiter, G.; Worek, F.; Manco, G. Improving the promiscuous nerve agent hydrolase activity of a thermostable archaeal lactonase (2010), Bioresour. Technol., 101, 9204-9212.
[Hiblot 2012a] Hiblot, J.; Gotthard, G.; Chabriere, E.; Elias, M. Structural and enzymatic characterization of the lactonase SisLac from Sulfolobus islandicus (2012), PLoS One, 7, e47028.
[Hiblot 2012b] Hiblot, J.; Gotthard, G.; Chabriere, E.; Elias, M. Characterisation of the organophosphate hydrolase catalytic activity of SsoPox (2012), Sci. Rep., 2, 779.
[Gotthard 2013] Gotthard, G.; Hiblot, J.; Gonzalez, D.; Chabriere, E.; Elias, M. Crystallization and preliminary X-ray diffraction analysis of the organophosphorus hydrolase OPHC2 from Pseudomonas pseudoalcaligenes (2013), Acta Crystallogr. Sect. F, 69, 73-76.
[Bajaj 2014] Bajaj, P.; Aggarwal, G.; Tripathy, R.K.; Pande, A.H. Interplay between amino acid residues at positions 192 and 115 in modulating hydrolytic activities of human paraoxonase 1 (2014), Biochimie, 105, 202-210.
[Kim 2014] Kim, M.; Gkikas, M.; Huang, A.; Kang, J.W.; Suthiwangcharoen, N.; Nagarajan, R.; Olsen, B.D. Enhanced activity and stability of organophosphorus hydrolase via interaction with an amphiphilic polymer (2014), Chem. Commun. (Camb. ), 50, 5345-5348.
[Ben-David 2012] Ben-David, M.; Elias, M.; Filippi, J.J.; Dunach, E.; Silman, I.; Sussman, J.L.; Tawfik, D.S. Catalytic versatility and backups in enzyme active sites: the case of serum paraoxonase 1 (2012), J. Mol. Biol., 418, 181-196.
[Hiblot 2015] Hiblot, J.; Bzdrenga, J.; Champion, C.; Chabriere, E.; Elias, M. Crystal structure of VmoLac, a tentative quorum quenching lactonase from the extremophilic crenarchaeon Vulcanisaeta moutnovskia (2015), Sci. Rep., 5, 8372.
[Restaino 2017] Restaino, O.F.; Borzacchiello, M.G.; Scognamiglio, I.; Porzio, E.; Manco, G., Fedele, L., Donatiello, C., De Rosa, M.; Schiraldi, C. Boosted large-scale production and purification of a thermostable archaeal phosphotriesterase-like lactonase for organophosphate decontamination (2017), J. Ind. Microbiol. Biotechnol., 44, 363-375.
[Tripathy 2017] Tripathy, R.K.; Aggarwal, G.; Bajaj, P.; Kathuria, D.; Bharatam, P.V.; Pande, A.H. Towards understanding the catalytic mechanism of human paraoxonase 1 experimental and in silico mutagenesis studies (2017), Appl. Biochem. Biotechnol., 182, 1642-1662 .
[Haque 2018] Haque, M.; Hong, S.; Hwang, C.; Kim, S.; Cho, K. Cloning of an organophosphorus hydrolase (opdD) gene of Lactobacillus sakei WCP904 isolated from chlorpyrifos-impregnated kimchi and hydrolysis activities of its gene product for organophosphorus pesticides (2018), Appl. Biol. Chem., 61, 643-651 .
[Lyagin 2016] Lyagin, I.V.; Andrianova, M.S.; Efremenko, E.N. Extensive hydrolysis of phosphonates as unexpected behaviour of the known His6-organophosphorus hydrolase (2016), Appl. Microbiol. Biotechnol., 100, 5829-5838 .
[Goldsmith 2016] Goldsmith, M.; Eckstein, S.; Ashani, Y.; Greisen, P.; Leader, H.; Sussman, J.L.; Aggarwal, N.; Ovchinnikov, S.; Tawfik, D.S.; Baker, D.; Thiermann, H.; Worek, F. Catalytic efficiencies of directly evolved phosphotriesterase variants with structurally different organophosphorus compounds in vitro (2016), Arch. Toxicol., 90, 2711-2724 .
[Zhang 2019] Zhang, L.; Wang, H.; Liu, X.; Zhou, W.; Rao, Z. The crystal structure of the phosphotriesterase from M. tuberculosis, another member of phosphotriesterase-like lactonase family (2019), Biochem. Biophys. Res. Commun., 510, 224-229 .
[Bigley 2015] Bigley, A.N.; Mabanglo, M.F.; Harvey, S.P.; Raushel, F.M. Variants of phosphotriesterase for the enhanced detoxification of the chemical warfare agent VR (2015), Biochemistry, 54, 5502-5512 .
[Mabbitt 2016] Mabbitt, P.D.; Correy, G.J.; Meirelles, T.; Fraser, N.J.; Coote, M.L.; Jackson, C.J. Conformational disorganization within the active site of a recently evolved organophosphate hydrolase limits its catalytic efficiency (2016), Biochemistry, 55, 1408-1417 .
[Zuo 2015] Zuo, Z.; Gong, T.; Che, Y.; Liu, R.; Xu, P.; Jiang, H.; Qiao, C.; Song, C.; Yang, C. Engineering Pseudomonas putida KT2440 for simultaneous degradation of organophosphates and pyrethroids and its application in bioremediation of soil (2015), Biodegradation, 26, 223-233 .
[Nakayama 2016] Nakayama, K.; Ohmori, T.; Ishikawa, S.; Iwata, N.; Seto, Y.; Kawahara, K. Expression of recombinant organophosphorus hydrolase in the original producer of the enzyme, Sphingobium fuliginis ATCC 27551 (2016), Biosci. Biotechnol. Biochem., 80, 1024-1026 .
[Millenson 2017] Millenson, M.E.; Braun, J.M.; Calafat, A.M.; Barr, D.B.; Huang, Y.T.; Chen, A.; Lanphear, B.P.; Yolton, K. Urinary organophosphate insecticide metabolite concentrations during pregnancy and childrens interpersonal, communication, repetitive, and stereotypic behaviors at 8 years of age the home study (2017), Environ. Res., 157, 9-16 .
[Bizon 2018] Bizon, A.; Milnerowicz, H. The effect of divalent metal chelators and cadmium on serum phosphotriesterase, lactonase and arylesterase activities of paraoxonase 1 (2018), Environ. Toxicol. Pharmacol., 58, 77-83 .
[Gudla 2019] Gudla, R.; Konduru, G.V.; Adimurty, N.H.; Siddavattam, D. Organophosphate hydrolase interacts with Ton components and is targeted to the membrane only in the presence of the ExbB/ExbD complex (2019), FEBS Lett., 593, 581-593 .
[Parthasarathy 2016] Parthasarathy, S.; Parapatla, H.; Nandavaram, A.; Palmer, T.; Siddavattam, D. Organophosphate hydrolase is a lipoprotein and interacts with Pi-specific transport system to facilitate growth of Brevundimonas diminuta using OP insecticide as source of Phosphate (2016), J. Biol. Chem., 291, 7774-7785 .
[Remy 2016] Remy, B.; Plener, L.; Poirier, L.; Elias, M.; Daude, D.; Chabriere, E. Harnessing hyperthermostable lactonase from Sulfolobus solfataricus for biotechnological applications (2016), Sci. Rep., 6, 37780 .
[Jacquet 2017] Jacquet, P.; Hiblot, J.; Daude, D.; Bergonzi, C.; Gotthard, G.; Armstrong, N.; Chabriere, E.; Elias, M. Rational engineering of a native hyperthermostable lactonase into a broad spectrum phosphotriesterase (2017), Sci. Rep., 7, 16745 .